Reaction: galactitol (MNXM1233) + Protein N(pi)-phospho-L-histidine (MNXM90093) = 2 H(+) (MNXM1) + Protein histidine (MNXM3704) + galactitol 1-phosphate (MNXM731248)
Mass and charge balanced.
Compounds:
- galactitol (MNXM1233; chebi:16813), C6H14O6, charge 0, SMILES OC[C@@H](O)[C@H](O)[C@H](O)[C@@H](O)CO
- Protein N(pi)-phospho-L-histidine (MNXM90093; keggC:C04261), C7H9N4O5P*2, charge 0, SMILES [*]NC(=O)[C@H](CC1=CN=CN1P(=O)(O)O)NC([*])=O
- H(+) (MNXM1; mnx:PROTON), H, charge 1, SMILES [H+]
- Protein histidine (MNXM3704; keggC:C00615), C7H8N4O2*2, charge 0, SMILES [*]NC(=O)[C@H](CC1=CNC=N1)NC([*])=O
- galactitol 1-phosphate (MNXM731248; chebi:60083), C6H13O9P, charge -2, SMILES O=P([O-])([O-])OC[C@H](O)[C@@H](O)[C@@H](O)[C@H](O)CO

The same reaction in each source database:
- KEGG: Galactitol + Protein N(pi)-phospho-L-histidine <=> Galactitol 1-phosphate + Protein histidine
- ModelSEED: Dulcose + Protein N-pros-phosphohistidine = Galactitol 1-phosphate + Protein histidine

Names: protein-N(pi)-phosphohistidine:galactitol 1-phosphotransferase; Protein-N(pai)-phosphohistidine:sugar N(pai)-phosphotransferase; R05570; protein-N(pi)-phosphohistidine--galactitol phosphotransferase
EC numbers: 2.7.1.200 (protein-N(pi)-phosphohistidine--galactitol phosphotransferase); 2.7.1.69 (Transferred entry: 2.7.1.191, 2.7.1.192, 2.7.1.193, 2.7.1.194, 2.7.1.195, 2.7.1.196, 2.7.1.197, 2.7.1.198, 2.7.1.199, 2.7.1.200, 2.7.1.201, 2.7.1.202, 2.7.1.203, 2.7.1.204, 2.7.1.205, 2.7.1.206, 2.7.1.207 and 2.7.1.208)
Source identifiers: KEGG R05570, ModelSEED rxn06934
MetaNetX MNXR149249
